Subunit: CSTF3
Organism: Homo sapiens

Complexes listed under this subunit:
CSTF1, CSTF3 [PDB; PDB:6b3x]
CSTF3 x2, FIP1L1 x2 [PDB; PDB:7zy4]
CPSF4, CPSF1, CSTF3 x2, WDR33 [PDB; PDB:6uro]
Cleavage stimulation factor complex, CSTF2T variant: CSTF1 x2, CSTF3 x2, CSTF2T x2 [ComplexPortal; PMID 29186539, 10669729, 35177536, 14755292, 24957598; PDB:6b3x]